nonylphenol
Equus caballus, Comparative Toxicogenomics Database, MeSH C025256

Nonylphenol results in decreased activity of protein:
- CYP19A1 (PMID 17599374)

Interactions in context:
- bisphenol A promotes the reaction [nonylphenol results in decreased activity of CYP19A1 protein] (PMID 17599374)
- bis(tri-n-butyltin)oxide promotes the reaction [nonylphenol results in decreased activity of CYP19A1 protein] (PMID 17599374)
- Chlordecone promotes the reaction [nonylphenol results in decreased activity of CYP19A1 protein] (PMID 17599374)
- nonylphenol promotes the reaction [bisphenol A results in decreased activity of CYP19A1 protein] (PMID 17599374)
- nonylphenol promotes the reaction [bis(tri-n-butyltin)oxide results in decreased activity of CYP19A1 protein] (PMID 17599374)
- nonylphenol promotes the reaction [Chlordecone results in decreased activity of CYP19A1 protein] (PMID 17599374)
